Trigeminal nerve activation leads to SP (Substance P) release, Local increase of SP
Key event relationship 1575, AOP-Wiki
Upstream event: Trigeminal nerve activation
Downstream event: SP (Substance P) release, Local increase of SP

Part of:
- Volatile Organic Chemicals Activate TRPA1 Receptor to Induce Sensory Pulmonary Irritation (AOP 196)